Pathway figure: Pathways and networks associated with HSPA9, PHB, and ABCB6
Paper: Comparative Mitochondrial Proteomic Analysis of Raji Cells Exposed to Adriamycin. Yu-Jie Jiang, et al. Mol Med. 2009 May-Jun;15(5-6):173-182. PMC2637758, F5
Possible Homo sapiens genes, matched automatically to the figure's text: VDAC1, STAT3, TGFB1, IL6, TP53, RB1, SMARCA4, ENTPD2, SMARCA2, E2F1, HDAC1, KLK3

Caption: Pathways and networks associated with HSPA9, PHB, and ABCB6. Pathway Studio software was used to map the above three identified proteins onto characterized human pathways and networks that are associated with these proteins based on known protein-to-protein interactions, mRNA expression studies, and other biochemical interactions previously described. Proteins belonging to different structural and functional families had PHB as a common target and were involved in processes such as mitogenesis, defense response, germination, inflammation, proliferation, and apoptosis. Most of the diseases associated with these three proteins were cancer derived from various organs.
